rb1 (ZFIN:ZDB-GENE-040428-1)
GO-CAM causal activity model. Organism: Danio rerio.

Annotated activities:
- rb1 acts causally upstream of or within retinal ganglion cell axon guidance [PMID 23209449]
- rb1 acts causally upstream of or within optic nerve development [PMID 23209449]
- rb1 acts causally upstream of or within visual perception [PMID 23209449]